CHMP6
Organism: Homo sapiens
Identifier: Q96FZ7
Protein name: Charged multivesicular body protein 6

Regulation collected from pathway and interaction resources:
1. AR (Androgen receptor) regulates transcription of CHMP6 [HTRIdb; PMID 20610535]
2. Binding partners, no direction known: CHMP4B [HINT, HPRD, Lit-BM-17; PMID 14505570, 15511219, 16730941, 33961781]; SNF8 [HINT, HPRD, Lit-BM-17, Wang; PMID 14505570, 16371348, 33961781]; VPS25 [HINT, HPRD, HuRI, IntAct, Lit-BM-17; PMID 14505570, 15511219, 16371348, 16730941, 16856878, 16973552, 19686684, 33961781, 32296183]; VPS36 [HINT, HPRD; PMID 14505570, 33961781]

Intercellular roles and location: intracellular, transmembrane